Protein sumoylation in Schizosaccharomyces pombe (strain 972 / ATCC 24843) (Fission yeast)

Class: Protein modification

Member: SUMO-conjugating enzyme ubc9, gene hus5, UniProt P40984, EC 2.3.2.-
  Location: Nucleus
  Function: Catalyzes the covalent attachment of ubiquitin-like protein SUMO/Smt3 to other proteins. Required for efficient recovery from DNA damage or S-phase arrest and normal mitosis. This may be as part of a checkpoint independent recovery process.
Member: E3 SUMO-protein ligase nse2, gene nse2, UniProt Q4PIR3, EC 2.3.2.-
  Location: Nucleus
  Function: Acts as an E3 ligase mediating SUMO/Smt3 attachment to other proteins. Acts in a DNA repair pathway for removal of UV-induced DNA damage that is distinct from classical nucleotide excision repair and in repair of ionizing radiation damage. Functions in homologous recombination repair of DNA double strand breaks and in recovery of stalled replication forks. Plays a critical role in meiosis.
Member: E3 SUMO-protein ligase pli1, gene pli1, UniProt O94451, EC 2.3.2.-
  Location: Nucleus
  Function: Acts as an E3 ligase mediating SUMO/Smt3 attachment to other proteins (PubMed:15359282, PubMed:28552615). Involved in the maintenance of the centromere and in telomere length (PubMed:15359282). Regulates recombination, via extension sumoylation, particularly within the heterochromatin repeats (PubMed:15359282).
  Evidence for the pathway: experimental (PMID:28552615)
Member: Ubiquitin-activating enzyme E1-like, gene uba2, UniProt O42939
  Function: The dimeric enzyme acts as a SUMO/pmt3 E1 ligase. It mediates ATP-dependent activation of pmt3 and formation of a thioester with a conserved cysteine residue on aos1 (By similarity).
